7,8-dihydroneopterin triphosphate biosynthesis in Shigella boydii serotype 18 (strain CDC 3083-94 / BS512)

Class: Cofactor biosynthesis

Sub-pathway: 7,8-dihydroneopterin triphosphate from GTP
Step 1 of 1: GTP cyclohydrolase 1, gene folE (SbBS512_E0813), UniProt B2TVT9, EC 3.5.4.16
  GTP + H2O = 7,8-dihydroneopterin 3'-triphosphate + formate + H(+) [RHEA:17473]
  Evidence for the pathway: by sequence model
